Kinetic measurements of one enzymatic reaction
Leuconostoc mesenteroides: glucose-6-phosphate dehydrogenase (EC 1.1.1.49), zwf (P11411). Source: Delineation of the Roles of Amino Acids Involved in the Catalytic Functions of Leuconostoc mesenteroides Glucose 6-Phosphate Dehydrogenase (PMID 11106479).
  - forward direction; inhibited by NADPH
  values for mutant R46A, pH 7.6, 25.0 °C: Km(thio-NADP+) 0.00264 M
Thermotoga maritima: glucose-6-phosphate dehydrogenase (EC 1.1.1.49).
  - forward direction; rate law Michaelis-Menten; recombinant; pH 7.4, 80 °C; kcat/Km(thio-NADP+) 4e+09 M^-1 s^-1, Km(thio-NADP+) 2e-05 M, concentration(Glucose 6-phosphate) 0.002 M, Vmax 0.00075 katal g^-1, kcat 8e+04 s^-1

Reaction: Glucose 6-phosphate + thio-NADP+ <-> H+ + 6-Phospho-D-glucono-1,5-lactone + thio-NADPH (SABIO-RK)
MetaNetX Reaction: MNXR133463